Caption: Biosynthetic pathway for production of K5 CPS, heparosan, in E. coli K5.
Paper: Masquerading microbial pathogens: Capsular polysaccharides mimic host-tissue molecules. Brady F. Cress, et al. FEMS Microbiol Rev. ;38(4):660-697. PMC4120193, F8
Pathway figure: Biosynthetic pathway for production of K5 CPS, heparosan, in E
